A KEGG ortholog group

Reactions catalysed:
  Butyryl-[acp] + S-Adenosyl-L-methionine <=> Acyl-carrier protein + 5'-Methylthioadenosine + N-Butyryl-L-homoserine lactone (R08939)
  Acyl-[acyl-carrier protein] + S-Adenosyl-L-methionine <=> Acyl-carrier protein + 5'-Methylthioadenosine + N-Acyl-L-homoserine lactone (R08940)

Pathways:
  Cysteine and methionine metabolism (map00270)
  Metabolic pathways (map01100)
  Two-component system (map02020)
  Quorum sensing (map02024)
  Biofilm formation - Pseudomonas aeruginosa (map02025)

Functional classification:
  Enzymes > 2. Transferases > 2.3  Acyltransferases > 2.3.1  Transferring groups other than aminoacyl groups > 2.3.1.184  acyl-homoserine-lactone synthase

Name of this ortholog: acyl homoserine lactone synthase
KEGG ortholog K13061
Symbol: rhlI, phzI, solI, cepI, tofI
EC: 2.3.1.184

Genes in model organisms:
  Pseudomonas aeruginosa PAO1: rhlI

Cross-references:
  COG: COG3916
  GO: 0061579

References:
  Raychaudhuri A et al. Chemical mechanism and substrate specificity of RhlI, an acylhomoserine lactone synthase from Pseudomonas aeruginosa. Biochemistry 44:2974-81 (2005) doi:10.1021/bi048005m
  Ochsner UA and Reiser J. Autoinducer-mediated regulation of rhamnolipid biosurfactant synthesis in Pseudomonas aeruginosa. Proc Natl Acad Sci U S A 92:6424-8 (1995) PMID:7604006
